glycylproline 4-nitroanilide
Bos taurus, Comparative Toxicogenomics Database, MeSH C042892

Interactions in context:
- DPP4 protein results in increased cleavage of glycylproline 4-nitroanilide (PMID 19188489)
- [DPP8 protein co-treated with DPP9 protein] results in increased cleavage of glycylproline 4-nitroanilide (PMID 19188489)
- UAMC00132 inhibits the reaction [[DPP8 protein co-treated with DPP9 protein] results in increased cleavage of glycylproline 4-nitroanilide] (PMID 19188489)
